Regulation of PTPase catalytic activity by oxidation, and reduction of the catalytic cysteine residue
Insulin/IGF-1 and ROS signaling pathway cross-talk in aging and longevity determination. John Papaconstantinou. Mol Cell Endocrinol. ;299(1):89-100. PMC2873688, F5

Regulation of PTPase catalytic activity by oxidation, and reduction of the catalytic cysteine residue. The regulation of signal transduction by PTPases involves the modulation of their activity by modification of the oxidation–reduction state of the catalytic center. The catalytic cysteine of the PTPases is especially reactive because of the ionized state of the cysteinyl hydrogen. The stepwise oxidation of the catalytic cysteine residue by reactive oxygen species results in inactivation of the enzyme. Oxidation of the catalytic thiol to the sulfenic (−SOH) form is reversible; oxidation to sulfinic (SO2H) and sulfonic (–SO3H) forms lead to irreversible PTPase inactivation. Mildly oxidized PTPase can undergo disulfide conjugation in the cell with glutathione. A novel sulfenyl-amide derivative of PTP1B has been shown to undergo GSH conjugation or direct biochemical reduction with DTT. Active enzyme can be regenerated from glutathiolated enzyme by cellular GSH reductases. (This figure is a modification from .)
